L-isoleucine biosynthesis in Dictyoglomus turgidum (strain DSM 6724 / Z-1310)

Class: Amino-acid biosynthesis

Sub-pathway: L-isoleucine from 2-oxobutanoate
Step 2 of 4: Ketol-acid reductoisomerase (NADP(+)), gene ilvC (Dtur_1189), UniProt B8E2W8, EC 1.1.1.86
  (2R)-2,3-dihydroxy-3-methylbutanoate + NADP(+) = (2S)-2-acetolactate + NADPH + H(+) [RHEA:22068]
  (2R,3R)-2,3-dihydroxy-3-methylpentanoate + NADP(+) = (S)-2-ethyl-2-hydroxy-3-oxobutanoate + NADPH + H(+) [RHEA:13493]
  Cofactors: Mg(2+)
  Function: Involved in the biosynthesis of branched-chain amino acids (BCAA). Catalyzes an alkyl-migration followed by a ketol-acid reduction of (S)-2-acetolactate (S2AL) to yield (R)-2,3-dihydroxy-isovalerate. In the isomerase reaction, S2AL is rearranged via a Mg-dependent methyl migration to produce 3-hydroxy-3-methyl-2-ketobutyrate (HMKB). In the reductase reaction, this 2-ketoacid undergoes a metal-dependent reduction by NADPH to yield (R)-2,3-dihydroxy-isovalerate.
  Evidence for the pathway: by sequence model
